Curated chemical-gene interactions, Comparative Toxicogenomics Database
Organism: Oryzias latipes

Effects on cell and tissue processes:
- [bisphenol A affects amino acid metabolic process] which results in increased abundance of the compound, in Ovary (PMID 37581432)

Compound: N,N-dimethylarginine (MeSH C018524)
